A drug

## Properties
- Formula: C17H25NO5
- Exact mass: 323.1733
- Mol weight: 323.38

## Efficacy
- Sympathomimetic

## Pathways of the targets
- Neuroactive ligand-receptor interaction (hsa04080)
- Adrenergic signaling in cardiomyocytes (hsa04261)
- Vascular smooth muscle contraction (hsa04270)

## Class
- Cardiovascular agent
- DG01456 Adrenergic receptor agonist
- DG01450 alpha-Adrenergic receptor agonist

Name of this drug: Dibutepinephrine (USAN/INN)
KEGG drug D12934

## Comment
- Emergency treatment of type 1 allergic reactions, including anaphylaxis
